Organism: Mus musculus

Receptors in cell-cell communication lists:
1. [this ligand]: listed by CellChatDB v2, ConnectomeDB2025; PCDH signalling; cell-cell contact; PMID 35253643, 32694982, 25171406

Ligand: Pcdhgb8